One subsystem of iB21_1397, a genome-scale metabolic model of Escherichia coli BL21(DE3): 3 reactions and 5 genes.

- N Acetyl D galactosamine 6 phosphate + H2O => D Galactosamine 6 phosphate + Ammonium in the cytosol. D Galactosamine 6 phosphate isomerase, encoded by agaI [B21_02959].
- D Galactosamine 6 phosphate + H2O => Ammonium + D-Tagatose 6-phosphate in the cytosol. N Acetyl D Galactosamine 6 phosphate isomerase (EC 5.3.1.-), encoded by agaI [B21_02959].
- D Galactosamine [periplasm] + Phosphoenolpyruvate [cytosol] => D Galactosamine 6 phosphate [cytosol] + Pyruvate [cytosol]. D Galactosamine transport via PEPPyr  periplasm, encoded by agaF [B21_02952] and agaB [B21_02956] and agaC [B21_02957] and agaD [B21_02958].

Genes: agaI, agaF, agaB, agaC, agaD

Subsystem: Alternate Carbon source